Participants:
- cytidine(50) in tRNA: GENERIC:15838; reactive part CMP residue (CHEBI:82748)
- S-adenosyl-L-methionine [S-adenosyl-L-methionine zwitterion]: CHEBI:59789; formula C15H23N6O5S, charge 1; SMILES C[S+](CC[C@H]([NH3+])C(=O)[O-])C[C@H]1O[C@@H](n2cnc3c(N)ncnc32)[C@H](O)[C@@H]1O
- 5-methylcytidine(50) in tRNA: GENERIC:15839; reactive part 5-methylcytidine 5'-phosphate residue (CHEBI:74483)
- S-adenosyl-L-homocysteine [S-adenosyl-L-homocysteine zwitterion]: CHEBI:57856; formula C14H20N6O5S, charge 0; SMILES Nc1ncnc2c1ncn2[C@@H]1O[C@H](CSCC[C@H]([NH3+])C(=O)[O-])[C@@H](O)[C@H]1O
- H(+) [hydron]: CHEBI:15378; formula H, charge 1; SMILES [H+]
Reaction SMILES (left to right): *O[C@H]1[C@@H](O)[C@H](N2C=CC(N)=NC2=O)O[C@@H]1COP(*)(=O)[O-].C[S+](CC[C@H]([NH3+])C(=O)[O-])C[C@H]1O[C@@H](N2C=NC3=C2N=CN=C3N)[C@H](O)[C@@H]1O>>*O[C@H]1[C@@H](O)[C@H](N2C=C(C)C(N)=NC2=O)O[C@@H]1COP(*)(=O)[O-].NC1=NC=NC2=C1N=CN2[C@@H]1O[C@H](CSCC[C@H]([NH3+])C(=O)[O-])[C@@H](O)[C@H]1O.[H+]
Status: approved, chemically balanced.

Enzymes curated in Swiss-Prot (6 proteins, 6 organisms):
- Homo sapiens (Human): NSUN2, RNA cytosine C(5)-methyltransferase NSUN2 (Q08J23; physiological direction left-to-right; experimental; PMID:31276587)
- Mus musculus (Mouse): Nsun2, RNA cytosine C(5)-methyltransferase NSUN2 (Q1HFZ0; physiological direction left-to-right; experimental; PMID:22885326, PMID:23871666, PMID:31276587, PMID:31287866)
- Gallus gallus (Chicken): NSUN2, RNA cytosine-C(5)-methyltransferase NSUN2 (Q5ZLV4; physiological direction left-to-right; by similarity)
- Schizosaccharomyces pombe (strain 972 / ATCC 24843) (Fission yeast): trm4b, Multisite-specific tRNA:(cytosine-C(5))-methyltransferase trm4b (O13935; physiological direction left-to-right; curator inference; PMID:30646830)
- Xenopus laevis (African clawed frog): nsun2, RNA cytosine-C(5)-methyltransferase NSUN2 (Q4V7N2; physiological direction left-to-right; by similarity)
- Xenopus tropicalis (Western clawed frog) (Silurana tropicalis): nsun2, RNA cytosine-C(5)-methyltransferase NSUN2 (Q28E61; physiological direction left-to-right; by similarity)

Literature: PMID:23871666

These participants make up RHEA:61488: cytidine(50) in tRNA + S-adenosyl-L-methionine = 5-methylcytidine(50) in tRNA + S-adenosyl-L-homocysteine + H(+)
Gene Ontology function: GO:0016428 tRNA (cytidine-N5)-methyltransferase activity
Specific form of: a cytidine in tRNA + S-adenosyl-L-methionine = a 5-methylcytidine in tRNA + S-adenosyl-L-homocysteine + H(+) (RHEA:61468)
